mTORC1 inhibits mTORC2 signaling via phosphorylation of RICTOR and MAPKAP1 by RPS6KB1 (Human).
Organism: Homo sapiens
Type: Gene Ontology causal activity model
Gene products: AKT1, MAPKAP1, MTOR, PDPK1, RICTOR, RPS6KB1

Activities in causal order:
1. protein serine/threonine kinase activity, enabled by MTOR [PMID 12087098]
   input: RPS6KB1 [PMID 29750193]
   part of: TORC1 signaling [PMID 12087098]
   directly positively regulates (+) step 4 (RPS6KB1 protein serine/threonine kinase activity) [PMID 12087098]; step 2 (RPS6KB1 protein serine/threonine kinase activity) [PMID 12087098]

2. protein serine/threonine kinase activity, enabled by RPS6KB1 [GO_REF:0000024]
   input: MAPKAP1 [GO_REF:0000024]
   part of: negative regulation of TORC2 signaling [GO_REF:0000024]
   directly negatively regulates (-) step 3 (MAPKAP1 enzyme-substrate adaptor activity) [GO_REF:0000024]

3. enzyme-substrate adaptor activity, enabled by MAPKAP1 [PMID 28264193]
   input: AKT1 [PMID 28264193]
   occurs in: plasma membrane [PMID 28143890]
   part of: TORC2 signaling [PMID 28264193]
   provides input for step 6 (MTOR protein serine/threonine kinase activity) [PMID 28264193]

4. protein serine/threonine kinase activity, enabled by RPS6KB1 [PMID 19720745, PMID 19935711]
   input: RICTOR [PMID 19720745, PMID 19935711]
   part of: negative regulation of TORC2 signaling [PMID 19720745, PMID 19935711]
   directly negatively regulates (-) step 5 (RICTOR enzyme-substrate adaptor activity) [PMID 19720745, PMID 19935711]

5. enzyme-substrate adaptor activity, enabled by RICTOR [PMID 21343617]
   input: AKT1 [PMID 21343617]
   occurs in: plasma membrane [PMID 21867682]
   part of: TORC2 signaling [PMID 21343617]
   provides input for step 6 (MTOR protein serine/threonine kinase activity) [PMID 21343617]

6. protein serine/threonine kinase activity, enabled by MTOR [PMID 29424687]
   input: AKT1 [PMID 29424687]
   occurs in: plasma membrane [PMID 21867682]
   part of: TORC2 signaling [PMID 29424687]
   provides input for step 7 (PDPK1 protein serine/threonine kinase activity) [PMID 29424687]

7. protein serine/threonine kinase activity, enabled by PDPK1 [PMID 9094314]
   input: AKT1 [PMID 9094314]
   part of: positive regulation of phosphatidylinositol 3-kinase/protein kinase B signal transduction [PMID 9094314]
   directly positively regulates (+) step 8 (AKT1 protein serine/threonine kinase activity) [PMID 9094314]

8. protein serine/threonine kinase activity, enabled by AKT1 [PMID 16139227]
   part of: phosphatidylinositol 3-kinase/protein kinase B signal transduction [PMID 28147277]